Pathway figure: Antiangiogenic Gene Therapy in Cancer
Paper: Antiangiogenic Gene Therapy in Cancer. L. Zhang, et al. Curr Genomics. 2000;1(2):117-133. PMC6247806, Figure 4
Possible Homo sapiens genes, matched automatically to the figure's text: MAPK12, TP53, VEGFC, VEGFD, PGF, VEGFA, VEGFB, MAPK9, MAPK10, MAPK13, MAPK3, MAPK14, MAPK11, PRSS55, MAPK1, MAPK8, CD36

Caption: Two important mechanisms by which P53 may inhibit angiogenesis in neoplasms are induction of the antiangiogenic protein, TSP1, and decreased expression of the pro-angiogenic protein, VEGF. After wild-type p53 transcriptionally up-regulates TSP1 in the tumor cell, the secreted TSP1 binds to and activates the endothelial surface receptor, CD36. Several proteins, including p59fyn, caspase-3 like proteases, and p38 mitogen-activated protein kinase (p38MAPK), are then sequentially activated leading to apoptosis of the endothelial cell. Many of the mediators of the apoptotic signal transduction pathway downstream of p38MAPK have not yet been identified. A second mechanism by which p53 may inhibit angiogenesis is by decreasing the pro-angiogenic factor, VEGF. It is not clear whether down-regulation of the VEGF by p53 occurs at the transcriptional or at the post-translational stage. Pharmacological delivery of the p53 gene may result in the inhibition of angiogenesis by additional mechanisms (see section IIA).
